MNXR152024: 3-deoxy-manno-octulosonate-8-phosphatase

Reaction: 3-deoxy-alpha-D-manno-oct-2-ulosonate (MNXM734870) + phosphate (MNXM9) = 3-deoxy-alpha-D-manno-2-octulosonate-8-phosphate (MNXM739664) + H2O (WATER)
Mass and charge balanced.
Compounds:
- 3-deoxy-alpha-D-manno-oct-2-ulosonate (MNXM734870; chebi:85986), C8H13O8, charge -1, SMILES O=C([O-])[C@@]1(O)C[C@@H](O)[C@@H](O)[C@@H]([C@H](O)CO)O1
- phosphate (MNXM9; chebi:43474), HO4P, charge -2, SMILES [H]OP(=O)([O-])[O-]
- 3-deoxy-alpha-D-manno-2-octulosonate-8-phosphate (MNXM739664; chebi:85985), C8H12O11P, charge -3, SMILES O=C([O-])[C@@]1(O)C[C@@H](O)[C@@H](O)[C@@H]([C@H](O)COP(=O)([O-])[O-])O1
- H2O (WATER; mnx:WATER), H2O, charge 0, SMILES [H]O[H]
EC numbers: 3.1.3.45 (3-deoxy-manno-octulosonate-8-phosphatase)

The same reaction in each source database:
- MetaCyc KDO-8PPHOSPHAT-RXN: 3-deoxy-D-manno-octulosonate 8-phosphate + H2O => 3-deoxy-alpha-D-manno-2-octulosonate + phosphate
- Rhea 11500: 3-deoxy-alpha-D-manno-2-octulosonate-8-phosphate + H2O = 3-deoxy-alpha-D-manno-oct-2-ulosonate + phosphate
